ESR1 (Homo sapiens): relations recorded in Comparative Toxicogenomics Database (part 2 of 3)
Pathway Commons computed the links between genes from records about chemicals. Many just mean that two genes share a chemical or a treatment in the cited papers.

ESR1 controls consumption of diclofenac [PMID 27273787]; diquat [PMID 18354059, 23000059]; ethanol [PMID 18296501]; menadione [PMID 18354059]; paraquat [PMID 18354059, 23000059].
ESR1 controls expression of ABCB1 [PMID 16925584]; ABCG2 [PMID 15695404, 17823853]; ACTBL2 [PMID 20884965]; ADRA2A [PMID 18310284]; AGER [PMID 15878629]; AGR2; AGT [PMID 14699072, 25136773]; ANKRD28 [PMID 19059307]; ANLN [PMID 18310284]; ANP32E [PMID 18310284]; APLP2 [PMID 20884965]; ASNS [PMID 20884965]; ASPM [PMID 18310284]; ATM [PMID 30720231]; ATP2A3 [PMID 15223131]; AURKA [PMID 18310284]; BAX [PMID 34724321]; BCKDHA [PMID 20884965]; BCL2 [PMID 8758925, 10542244, 12070310, 12086670, 12789290, 15920759 and 11 more]; BGLAP [PMID 19347870]; BIN3 [PMID 18310284]; BRCA1 [PMID 16489025]; CA12 [PMID 19059307, 25136773]; CAP2 [PMID 14699072]; CASP3 [PMID 29134746].
ESR1 controls expression of CCDC25 [PMID 20884965]; CCKBR [PMID 15223131]; CCN2 [PMID 25616260]; CCN3 [PMID 19059307]; CCN5 [PMID 14699072, 23384675]; CCNA2 [PMID 18310284]; CCND1 [PMID 7559524, 10201372, 10318916, 10500157, 11243864, 11410592 and 16 more]; CCNG2 [PMID 19574409, 22596188]; CDCA3 [PMID 18310284]; CDH1 [PMID 35044086]; CDKN1B [PMID 29134746]; CDKN2C [PMID 18310284]; CDKN3 [PMID 18310284]; CEACAM3 [PMID 15223131]; CENPF [PMID 18310284]; CHCHD1 [PMID 20884965]; CHMP2B [PMID 20884965]; CLCC1 [PMID 18310284]; CRISPLD2 [PMID 19059307]; CSF2 [PMID 19059307]; CTNNAL1 [PMID 18310284]; CTNNB1 [PMID 26990689]; CTSB [PMID 23219593]; CTSD [PMID 12576474, 19369417, 23219593]; CXCL12 [PMID 16912174, 18310284, 23384675, 24015267, 26435001].
ESR1 controls expression of CYCS [PMID 18354059]; CYP19A1; CYP1A1 [PMID 19460354, 19574409, 23524099]; CYP1B1 [PMID 19460354, 19574409, 22761658]; CYP2A6 [PMID 17646279]; CYP2B6 [PMID 22761658, 28673560]; CYP2C9 [PMID 27273787]; CYP3A4 [PMID 28673560]; DEPDC1 [PMID 18310284]; DEPDC1B [PMID 18310284]; DHRS2 [PMID 18310284]; DMBT1 [PMID 15564322]; DNMT1 [PMID 32105160]; DNMT3B [PMID 32105160]; E2F1 [PMID 28880708]; EDNRA [PMID 19059307]; EGFR [PMID 19347870]; EGR3 [PMID 33405908]; EIF1 [PMID 19059307]; EIF5A [PMID 15223131]; ELAC2 [PMID 15223131]; EMP1 [PMID 14699072]; ENC1 [PMID 19059307]; ENPP2 [PMID 19059307]; EPHX1 [PMID 20383792].
ESR1 controls expression of ETFB [PMID 15223131]; EXOSC9 [PMID 18310284]; F2R [PMID 14699072]; FABP5 [PMID 18310284]; FCMR [PMID 18310284]; FHL1 [PMID 18310284]; FHL2 [PMID 19059307]; FLOT1 [PMID 14699072]; FOS [PMID 25616260]; FOXM1 [PMID 20208560, 25210133]; FOXO1 [PMID 14699072]; G0S2 [PMID 14699072, 19059307]; G6PC1; GAL [PMID 18310284]; GLS [PMID 27514991]; GPR176 [PMID 14699072]; GPSM2 [PMID 18310284]; GRB2 [PMID 30615907]; GREB1 [PMID 15345050, 18310284, 22558281, 23384675, 33405908, 33769548]; GRK5 [PMID 19059307]; GSN [PMID 20406620, 22613215]; GTSE1 [PMID 18310284]; H2AX [PMID 30720231]; HAS2 [PMID 14699072, 19059307]; HEG1 [PMID 19059307].
ESR1 controls expression of HK1 [PMID 19059307]; HMGB2 [PMID 18310284]; HMGN1 [PMID 20884965]; HMMR [PMID 18310284]; HMOX1 [PMID 23583297]; HNRNPC [PMID 20884965]; HOTAIR [PMID 24533973]; HOXC6 [PMID 25725483]; HSP90AB1 [PMID 15223131]; HSP90B1 [PMID 19269315]; HSPA1B [PMID 14699072]; HSPA5 [PMID 19269315]; HSPB1 [PMID 11174852]; IDH2 [PMID 14699072, 19059307]; IGFBP4 [PMID 18310284]; IL17RB [PMID 18310284]; IL20 [PMID 18310284]; IL6 [PMID 24771768, 27576059]; IRS1 [PMID 18310284]; ISG20 [PMID 19059307]; KCNH1 [PMID 19351862]; KCNK5 [PMID 18310284]; KCNN4 [PMID 19059307]; KCTD12 [PMID 19059307]; KDM2A [PMID 37315367].
ESR1 controls expression of KDM4B [PMID 21445275, 23723241, 26519613]; KIF14 [PMID 18310284]; KIF15 [PMID 18310284]; KIF18A [PMID 18310284]; KIF20A [PMID 18310284]; KLRC2 [PMID 14699072, 19059307]; KLRC3 [PMID 14699072, 17395694]; KPRP [PMID 20884965]; KRT18 [PMID 20884965, 35044086]; KRT19 [PMID 14699072, 20160136, 20884965]; KRT8 [PMID 20884965]; LDLR [PMID 32739470]; LEFTY1 [PMID 25136773]; LGALS7 [PMID 20884965]; LGALS7B [PMID 20884965]; LGR5 [PMID 14699072]; LINC00312 [PMID 19059307]; LMCD1 [PMID 19059307]; LMNA [PMID 20884965]; LMNB1 [PMID 20884965]; LPL [PMID 19059307]; LPP [PMID 20884965]; LTF [PMID 21783566]; MAP4 [PMID 20884965]; MFAP5 [PMID 14699072].
ESR1 controls expression of MGP [PMID 20884965]; MIR21 [PMID 19264808, 20302909, 22403704, 25969534]; MKI67 [PMID 18310284]; MMP2 [PMID 33631300]; MMP9 [PMID 33631300]; MOGS [PMID 20884965]; MRPL20 [PMID 20884965]; MSMB [PMID 19059307]; MYB [PMID 2181374, 3281094, 3498214, 11034064, 12959972, 15276198 and 11 more]; MYBL1 [PMID 33405908]; MYC [PMID 1630819, 3045126, 3677090, 9671459, 9727977, 12150994 and 22 more]; MYH10 [PMID 20884965]; MYH14 [PMID 20884965]; MYH9 [PMID 20884965]; MYL12B [PMID 20884965]; MYL6 [PMID 20884965]; MYO15A [PMID 20884965]; NASP [PMID 20884965]; NBN [PMID 20884965]; NCAPG [PMID 18310284]; NEK2 [PMID 18310284]; NEK7 [PMID 14699072]; NFAT5 [PMID 20884965]; NFS1 [PMID 20884965]; NIBAN1 [PMID 20884965].
ESR1 controls expression of NLN [PMID 20884965]; NLRP3 [PMID 19059307]; NOS2 [PMID 11583108]; NOS3 [PMID 11583108, 14742696]; NPC2 [PMID 20884965]; NPM1 [PMID 20884965]; NPPC [PMID 25136773]; NPR2 [PMID 19059307]; NPY1R [PMID 18310284]; NR0B2 [PMID 35802278]; NRF1 [PMID 20302909]; NUSAP1 [PMID 18310284]; OSBPL3 [PMID 19059307]; PCNA [PMID 29134746, 33631300]; PCSK9 [PMID 32739470]; PDCD4 [PMID 19264808, 20302909]; PDLIM3 [PMID 18310284]; PDZK1 [PMID 18310284]; PFKFB3 [PMID 19059307]; PGR [PMID 15019994, 16912174, 20302909, 23384675, 33769548, 35588983]; PIF1 [PMID 18310284]; PIP [PMID 20884965]; PIP5K1A [PMID 15223131]; PKIB [PMID 18310284]; PLAU [PMID 19059307].
ESR1 controls expression of PLK1 [PMID 18310284]; PLPP3 [PMID 14699072]; PNKD [PMID 20884965]; POFUT1 [PMID 20884965]; PRSS23 [PMID 23384675]; PTEN [PMID 19264808, 20302909]; PTGS2 [PMID 19347870]; PTPRE [PMID 19059307]; PTPRO [PMID 15223131]; RACGAP1 [PMID 18310284]; RASGRP1 [PMID 18310284, 19059307]; RCN1 [PMID 20884965]; RERG [PMID 18310284]; RET [PMID 19059307, 33405908]; RGS16 [PMID 19059307]; RGS4 [PMID 19059307]; RHOBTB3 [PMID 19059307]; RIPOR2 [PMID 19059307]; RPL23AP37 [PMID 20884965]; RPS16 [PMID 20884965]; RPS18 [PMID 20884965]; RPS25 [PMID 20884965]; RPS29 [PMID 20884965]; RUNX2 [PMID 10215629, 21931630, 22422618, 23403054, 23943595, 32198086]; S100A8 [PMID 20884965].
ESR1 controls expression of S100A9 [PMID 20884965]; SCARB1 [PMID 17673517]; SCARB2 [PMID 17673517]; SEC16A [PMID 15223131]; SEMA3B [PMID 19059307]; SEPHS1 [PMID 20884965]; SERPINA1 [PMID 14699072]; SERPINA6 [PMID 16551731]; SERPINB9 [PMID 17237823]; SGK1 [PMID 19059307, 33405908]; SHBG [PMID 16551731]; SIRT1 [PMID 32739470]; SLC26A2 [PMID 18310284]; SLC3A2 [PMID 20884965]; SLC5A5 [PMID 16730657]; SLC7A5 [PMID 20884965]; SLN [PMID 19059307]; SNAI1 [PMID 35044086]; SNAI2 [PMID 35044086]; SOS1 [PMID 30615907]; SPC25 [PMID 18310284]; SREBF1 [PMID 32739470]; SREBF2 [PMID 32739470]; ST8SIA6 [PMID 18310284]; STC2 [PMID 18310284].
ESR1 controls expression of SYAP1 [PMID 20884965]; SYBU [PMID 19059307]; TET2 [PMID 32105160]; TFF1 [PMID 10073575, 11250900, 11971969, 12466272, 14631847, 14675539 and 16 more]; TGFB3 [PMID 14699072]; TGFBI [PMID 19059307]; TGM2 [PMID 14699072]; THOC2 [PMID 20884965]; TIMM10B [PMID 20884965]; TIMP1 [PMID 36142876]; TIMP2 [PMID 33631300]; TIPARP [PMID 19059307]; TMEM120A [PMID 20884965]; TMOD1 [PMID 19059307]; TMPRSS3 [PMID 18310284, 19059307]; TNF; TNFRSF11B [PMID 19059307]; TOMM40 [PMID 20884965]; TOP2A [PMID 18310284]; TPR [PMID 20884965]; TRAF4 [PMID 18310284]; TSC22D3 [PMID 23183181, 25136773]; TTBK2 [PMID 20884965]; TXNIP [PMID 19059307]; VAT1 [PMID 20884965].
ESR1 controls expression of VDR [PMID 15664452]; VIM [PMID 35044086]; ZFP36 [PMID 14699072]; ZNF395 [PMID 19059307].
ESR1 controls production of 17beta-estradiol [PMID 16061840]; 3',5'-cyclic AMP [PMID 19766106]; 5-(hydroxymethyl)cytosine [PMID 32105160]; Glucose [PMID 31520823]; aconitine [PMID 27273787]; cadmium atom [PMID 31689473]; lipid [PMID 20079722]; nitric oxide [PMID 18296501]; superoxide [PMID 18354059, 23000059].
ESR1 has its expression controlled by AHR [PMID 24299737, 30980910]; APOE [PMID 31472362]; AREG [PMID 31059536]; ARNT [PMID 24299737]; CCND1 [PMID 19477949]; CUX1 [PMID 30964885]; ESR2 [PMID 19434490]; EZH2; FGF7; GPER1 [PMID 25969534]; MIR301A; SOD2; TFAP2C [PMID 7891714, 9850080, 10497269, 19458056]; TGFB1 [PMID 30165855]; TGFB3 [PMID 26224478]; TP53 [PMID 19351845, 20549698].
ESR1 has its state changed by ABCB1 [PMID 9751507, 11162928, 11502892, 14706564, 15112361, 15182386 and 6 more]; ABCC1 [PMID 12018890, 22558281, 23052202]; ABCC10 [PMID 15283693, 19841739]; ABCC2 [PMID 15253042, 29681089]; ABCG2 [PMID 10770491, 11751618, 19232821, 19351845, 21829690, 24015267 and 2 more]; ADCYAP1 [PMID 7733904, 20360387]; ADIPOQ [PMID 8858116, 9048584, 9168004, 9391166, 9439733, 9460653 and 203 more]; ADRB1 [PMID 11562432, 12761341, 14502278, 14730417, 15060759, 17200720 and 3 more]; ADRB2 [PMID 10516654, 10952688, 11562432, 12920204, 14730417, 16036225 and 7 more]; ADRB3 [PMID 10952688, 14730417, 20360387]; AGTR1 [PMID 15253042, 26599707]; AHR [PMID 19574409, 24299737]; AKR1B1 [PMID 19351845, 25752796, 37257577]; AKR1C2 [PMID 11158055, 17003281, 17170221]; AKR1C3 [PMID 8858116, 9048584, 9168004, 9391166, 9439733, 9460653 and 203 more]; AKR1C4 [PMID 11158055, 17003281]; ALPP [PMID 1495895, 9048584, 11162928, 11518614, 11944962, 12127041 and 13 more]; APP [PMID 15253042, 33971107]; AQP7 [PMID 11014213, 11972053, 15963345]; AQP9 [PMID 11014213, 11972053, 15336539, 15963345, 16968895, 19100828 and 4 more]; AR [PMID 11944962, 12676605, 19913605, 22107839, 29162470, 29625166]; AS3MT [PMID 11014213, 15963345, 28537708]; AVP [PMID 20360387, 20683494]; AVPR2 [PMID 20360387, 20683494, 33638691]; BICD1 [PMID 15253042, 31846791].
ESR1 has its state changed by BMP15 [PMID 8858116, 9048584, 9168004, 9391166, 9439733, 9460653 and 201 more]; BMP2 [PMID 8858116, 9048584, 9168004, 9391166, 9439733, 9460653 and 201 more]; BRCA1 [PMID 18997820]; CA1 [PMID 14640689, 23720494]; CALCA [PMID 15297469, 17295025, 18463244, 20360387]; CAT [PMID 15253042, 30477822]; CCND1 [PMID 19477949]; CD36 [PMID 21163906, 33111528, 35380827]; CDH13 [PMID 15253042, 30476760]; CES1 [PMID 18499340, 19458056]; CGA [PMID 8858116, 9048584, 9168004, 9391166, 9439733, 9460653 and 209 more]; CGB3 [PMID 2544411, 7589908, 7655650, 8263139, 8858116, 9048584 and 218 more]; CGB5 [PMID 2544411, 7589908, 7655650, 8263139, 8858116, 9048584 and 218 more]; CGB8 [PMID 2544411, 7589908, 7655650, 8263139, 8858116, 9048584 and 218 more]; CNR1 [PMID 10422789, 11730719, 17953657, 20360387, 27429655]; CNR2 [PMID 17558435, 20360387, 27429655]; COMT [PMID 8858116, 9048584, 9168004, 9391166, 9439733, 9460653 and 201 more]; CRH [PMID 2831029, 8888355, 12676605, 20360387, 20570051, 20702571]; CRHR1 [PMID 20360387, 20702571]; CSF3 [PMID 22558281, 22940758]; CTSL [PMID 11014213, 15963345, 23968587]; CXCL8 [PMID 15253042, 16972788, 26149760, 28009930, 28238931, 29152682]; CYP11B1 [PMID 12676605, 16054388, 19900470, 22172629, 29625166]; CYP11B2 [PMID 11944962, 12676605, 12783697, 19913605, 21384875, 29162470 and 1 more]; CYP17A1 [PMID 9048584, 11162928, 11518614, 11944962, 12127041, 12598185 and 26 more].
ESR1 has its state changed by CYP19A1 [PMID 8858116, 9048584, 9168004, 9391166, 9435150, 9439733 and 212 more]; CYP1A1 [PMID 8858116, 9048584, 9168004, 9391166, 9439733, 9460653 and 212 more]; CYP1A2 [PMID 9048584, 9751507, 10397250, 10964929, 11162928, 11368622 and 59 more]; CYP1B1 [PMID 9048584, 9168260, 9751507, 10397250, 10964929, 11162928 and 53 more]; CYP27A1 [PMID 8078928, 8443234, 8496670, 9215552, 9660774, 11408283 and 11 more]; CYP2A13 [PMID 27137136, 33049310]; CYP2B6 [PMID 8930550, 9118873, 10492897, 10580743, 11162928, 12206426 and 16 more]; CYP2C19 [PMID 8858116, 9048584, 9168004, 9391166, 9439733, 9460653 and 205 more]; CYP2C9 [PMID 14579009, 15840436, 23545481]; CYP2D6 [PMID 15253042, 29681089]; CYP2E1 [PMID 12495555, 18824010]; CYP3A4 [PMID 9048584, 9439733, 11162928, 11518614, 11944962, 14579009 and 23 more]; CYP3A5 [PMID 12495555, 18824010]; CYP3A7 [PMID 9048584, 11162928, 11518614, 11944962, 12127041, 12598185 and 12 more]; CYP46A1 [PMID 14640697, 17873880, 19286353]; DDC [PMID 11445284, 22558281]; DIO1 [PMID 16131326, 16935842, 17105838, 21565810, 23397585, 33049310]; DIO2 [PMID 23397585, 26004626, 33049310]; DIO3 [PMID 23397585, 33049310]; DRD1 [PMID 20360387]; DRD2 [PMID 17958328, 20360387]; EGF [PMID 1502195, 14640689]; ESR2 [PMID 19766106, 20360387]; ESRRA [PMID 8858116, 9048584, 9168004, 9391166, 9439733, 9460653 and 201 more]; F2 [PMID 2125206, 14640689].
ESR1 has its state changed by FGF8 [PMID 8858116, 9048584, 9168004, 9391166, 9439733, 9460653 and 200 more]; FGF9 [PMID 8858116, 9048584, 9168004, 9391166, 9439733, 9460653 and 201 more]; FKBPL [PMID 20103631]; FLG [PMID 11193391, 19063592, 20132880, 20209442, 23567241, 24380925 and 2 more]; FSHB [PMID 7655650, 8263139, 8858116, 9048584, 9168004, 9391166 and 221 more]; FSHR [PMID 20360387]; GCG [PMID 20360387, 25191754]; GCLC [PMID 10770491, 11751618, 18556457, 20219890, 21829690, 24015267]; GDF9 [PMID 8858116, 9048584, 9168004, 9391166, 9439733, 9460653 and 201 more]; GEMIN4 [PMID 15253042]; GHRH [PMID 20360387, 22308467]; GIP [PMID 20360387, 25191754]; GIPR [PMID 20360387, 25191754]; GLP1R [PMID 20360387, 25191754]; GNAL [PMID 15598656, 20360387]; GNAS [PMID 11895442, 15598656, 20360387]; GPBAR1 [PMID 17963371, 20360387]; GRB14 [PMID 15253042, 27281273]; GSN [PMID 20540524]; GSTA1 [PMID 23650189, 33049310]; GSTA3 [PMID 18426392, 23650189, 33049310]; GSTM1 [PMID 20574910, 32734539]; GSTO1 [PMID 11014213, 15963345, 16930657]; GSTP1 [PMID 15253042, 22228263, 24117884, 30477822]; GSTT1 [PMID 20574910, 32734539].
ESR1 has its state changed by HCAR2 [PMID 17124637, 20360387, 20655299]; HCAR3 [PMID 19237584, 20360387]; HRH1 [PMID 2419744, 20360387]; HRH2 [PMID 9187264, 9681472, 12065605, 20360387]; HSD11B1 [PMID 12676605, 15877012, 16054388, 16751407, 22178014, 23264615 and 1 more]; HSD17B1 [PMID 8858116, 9048584, 9168004, 9391166, 9439733, 9460653 and 204 more]; HSD17B12 [PMID 8858116, 9048584, 9168004, 9391166, 9439733, 9460653 and 203 more]; HSD17B2 [PMID 8858116, 9048584, 9168004, 9391166, 9439733, 9460653 and 204 more]; HSD17B3 [PMID 11944962, 12676605, 17071532, 17158782, 19913605, 29162470 and 1 more]; HSD17B4 [PMID 8858116, 9048584, 9168004, 9391166, 9439733, 9460653 and 203 more]; HSD17B7 [PMID 8858116, 9048584, 9168004, 9391166, 9439733, 9460653 and 202 more]; HSD3B1 [PMID 11944962, 12676605, 16054388, 19913605, 29162470, 29625166 and 1 more]; HSPA1A [PMID 15253042, 16972788, 26149760, 28009930, 29152682, 31730894]; HSPA1B [PMID 14640689, 16513158]; HTR1A [PMID 11356925, 20360387, 20580787]; HTR1B [PMID 11134654, 20360387]; HTR7 [PMID 10720076, 14578406, 19509219, 20360387]; IFNA1 [PMID 14640689, 16005709]; IFNA13 [PMID 14640689, 16005709]; IFNG [PMID 14640689, 19306086]; IGF1 [PMID 8858116, 9048584, 9168004, 9391166, 9439733, 9460653 and 208 more]; IGF1R [PMID 20101225, 23094148, 30692633]; IGF2 [PMID 8858116, 9048584, 9168004, 9391166, 9439733, 9460653 and 202 more]; IL1A [PMID 1502195, 9278552, 14640689]; IL1B [PMID 1502195, 8904084, 12548226, 12676605, 14640689, 17709599 and 1 more].
ESR1 has its state changed by IL1F10 [PMID 15253042, 31846791]; IL1RN [PMID 15253042, 31846791]; IL4 [PMID 12230500, 20360387]; IL6 [PMID 9048584, 11162928, 11518614, 11944962, 12127041, 12598185 and 18 more]; KCNQ1 [PMID 15253042, 27281273]; KDM2A [PMID 37315367]; KRT18 [PMID 20061804]; KRT8 [PMID 20061804]; LEP [PMID 9048584, 10965932, 11342529, 14640689, 15993745, 20360387 and 1 more]; LHB [PMID 2667955, 6430271, 7589908, 8263139, 8858116, 9048584 and 217 more]; LHCGR [PMID 20360387]; MAPK12; MCOLN1 [PMID 14640689, 20864526]; MIR149 [PMID 15253042, 34331613]; MIR182 [PMID 14640689, 22045813]; MIR183 [PMID 14640689, 22045813]; MIR96 [PMID 14640689, 22045813]; MT1A [PMID 10770491, 11751618, 21829690, 22995156, 24015267]; MT2A [PMID 10770491, 11751618, 20303360, 21328412, 21829690, 24015267]; MTNR1B [PMID 11944962, 12676605, 19913605, 20207350, 29162470, 29625166]; NAMPT [PMID 8858116, 9048584, 9168004, 9391166, 9439733, 9460653 and 201 more]; NAT2 [PMID 15253042, 29681089]; NBDY [PMID 14640689, 23720494]; NGB [PMID 14640689, 19154338]; NR3C1 [PMID 12676605, 17716631].
ESR1 has its state changed by NR3C2 [PMID 12676605, 16566900]; NRG1 [PMID 26502914]; OXT [PMID 12676605, 16554389]; PDE4B [PMID 20360387]; PEBP1 [PMID 20360387, 26670611]; PNP [PMID 11014213, 12928150, 15963345, 19248796]; POMC [PMID 2831029, 9881897, 12676605, 16551645, 21332028, 21396343 and 1 more]; PPCDC [PMID 14640689, 23720494]; PRKAA2 [PMID 15253042, 29753072]; PRL [PMID 956353, 2943108, 8858116, 8977754, 9048584, 9168004 and 205 more]; PSEN1 [PMID 14640689, 15253042, 21239495, 33971107]; PTGER2 [PMID 20360387]; PTGER4 [PMID 20360387]; PTHLH [PMID 10600786, 20360387]; PTPRD [PMID 15253042, 27281273]; SELENBP1 [PMID 16675542, 29255262]; SLC11A2 [PMID 10770491, 11751618, 12388109, 14640689, 19306086, 21829690 and 3 more]; SLC19A3 [PMID 22132214, 26528626, 33049310]; SLC22A1 [PMID 9751507, 11162928, 11502892, 14706564, 15182386, 15937998 and 6 more]; SLC22A11 [PMID 20639259, 21163906, 33049310]; SLC22A12 [PMID 20639259, 21163906, 33049310]; SLC22A2 [PMID 19740083, 22132214, 24001450, 32305507, 33049310]; SLC22A3 [PMID 21697722, 22132214, 23562376, 33049310]; SLC22A4 [PMID 19351845, 25752796, 37453608]; SLC22A5 [PMID 19351845, 25752796, 37453608].
ESR1 has its state changed by SLC22A6 [PMID 9048584, 9751507, 10397250, 10964929, 11162928, 11368622 and 38 more]; SLC22A8 [PMID 9751507, 12598185, 14579009, 15084758, 15876408, 16076101 and 8 more]; SLC29A1 [PMID 16868479, 17695509, 18383843, 18992248, 25752796]; SLC29A4 [PMID 19351845, 25752796, 37453608]; SLC2A1 [PMID 17064664, 22558281]; SLC30A1 [PMID 14640689, 18615482]; SLC30A2 [PMID 14640689, 17065149, 17126599, 17349999, 19494234, 19496757]; SLC30A3 [PMID 14640689, 17349999]; SLC30A5 [PMID 14640689, 17234632]; SLC30A8 [PMID 14640689, 16984975]; SLC39A1 [PMID 11301334, 12888280, 14525987, 14640689, 15322118, 17126599 and 1 more]; SLC39A14 [PMID 10770491, 11751618, 21829690, 24015267, 28904291]; SLC39A4 [PMID 12801924, 14640689, 14709598, 15322118, 17126599, 17202136]; SLC39A6 [PMID 12839489, 14640689, 17126599, 18272141]; SLC39A8 [PMID 10770491, 11751618, 14640689, 18390834, 18556457, 20219890 and 5 more]; SLC47A1 [PMID 10770491, 11751618, 19172157, 21829690, 22132214, 22419765 and 4 more]; SLC47A2 [PMID 10770491, 11751618, 21829690, 22132214, 22419765, 24001450 and 3 more]; SLC6A2 [PMID 17234900, 20360387]; SLC6A3 [PMID 15764732, 17234900, 20360387]; SLC6A4 [PMID 17234900, 20360387]; SLC9A1 [PMID 19351845, 25752796]; SLCO1A2 [PMID 9751507, 11162928, 11502892, 14706564, 15182386, 15937998 and 3 more]; SLCO1B1 [PMID 9751507, 11014213, 11162928, 11502892, 14706564, 15182386 and 12 more]; SLCO1B3 [PMID 9751507, 11162928, 11502892, 14706564, 15182386, 15253042 and 9 more]; SLCO2A1 [PMID 9751507, 11162928, 11502892, 14706564, 15182386, 15937998 and 3 more].
ESR1 has its state changed by SLCO2B1 [PMID 9751507, 11162928, 11502892, 14706564, 15182386, 15937998 and 7 more]; SLCO5A1 [PMID 9751507, 11162928, 11502892, 14706564, 15182386, 15937998 and 3 more]; SOD2 [PMID 15253042, 30477822]; SP1 [PMID 18556457, 20219890]; SST [PMID 20360387, 22056254]; SSTR2 [PMID 20360387, 22056254]; STAR [PMID 12368294, 15863358, 17872378, 17873880]; STS [PMID 9048584, 11162928, 11518614, 11944962, 12127041, 12598185 and 13 more]; STUB1 [PMID 16037132, 18342836]; SULT1E1 [PMID 8858116, 9048584, 9168004, 9391166, 9439733, 9460653 and 200 more]; TAAR1 [PMID 20360387]; TAB2 [PMID 15253042]; TBX19 [PMID 9048584, 11162928, 11518614, 12127041, 12598185, 12676605 and 6 more]; TBX21 [PMID 20068169]; TGFB1 [PMID 8858116, 9048584, 9168004, 9391166, 9439733, 9460653 and 201 more]; TNF [PMID 7532385, 8858116, 9048584, 9168004, 9391166, 9439733 and 211 more]; TRPM7 [PMID 10770491, 11751618, 14640689, 21829690, 24015267, 30770447 and 1 more]; TRPV1 [PMID 15253042, 26599707]; TRPV5 [PMID 10770491, 11751618, 14640689, 21829690, 23968883, 24015267]; TRPV6 [PMID 10770491, 11751618, 14640689, 21146870, 21829690, 23968883 and 1 more]; TSHB [PMID 20360387, 21072367, 21123444]; TSHR [PMID 20360387, 21123444]; UBE2E2 [PMID 15253042, 27281273]; UGT2B15 [PMID 11193391, 20132880, 23567241, 29162470, 33113465]; VIP [PMID 7733904, 20360387].
ESR1 has its state changed by VIPR2 [PMID 7733904, 20360387]; VPS26A [PMID 15253042, 27281273]; WNT5A [PMID 20360387, 20685861]; XPC [PMID 15253042, 26655675].
ESR1 is affected by (-)-bursehernin; (-)-matairesinol; (2,4,5-trichlorophenoxy)acetic acid; (24S)-24-hydroxycholesterol [PMID 17873880]; (3-phenoxyphenyl)methanol [PMID 20397420]; (S)-colchicine; (S)-naringenin [PMID 10854714, 15185748, 15713566, 16118406, 18980245, 24586459 and 2 more]; 1,1,1-Trichloro-2-(o-chlorophenyl)-2-(p-chlorophenyl)ethane [PMID 8930550, 9118873, 9171990, 9439733, 9860891, 11867264 and 16 more]; 1,1,1-trichloro-2,2-bis(4-hydroxyphenyl)ethane [PMID 11861976, 20143881, 24994688, 29152682, 30017638]; 1,1-Bis(4-hydroxyphenyl)ethane [PMID 35077665, 36195136, 38133387]; 1,2,5,6,9,10-hexabromocyclododecane [PMID 19027819]; 1,3-dichlorobenzene [PMID 12558164]; 1,4-dichlorobenzene [PMID 12558164]; 1-(3-(trifluoromethyl)phenyl)piperazine [PMID 23026265]; 1-Amino-2,4-dibromoanthraquinone; 1-Hydroxypyrene; 1-chloro-2,4-dinitrobenzene [PMID 19527780]; 10H-phenothiazine; 16alpha-Bromo-17beta-estradiol [PMID 9751507]; 17alpha-estradiol [PMID 38133387]; 17alpha-ethynylestradiol [PMID 9439733, 11331656, 11750080, 12387416, 12504345, 12623674 and 27 more]; 17alpha-hydroxyprogesterone; 17beta-estradiol [PMID 8829249, 9048584, 9439733, 9783916, 9846162, 9860891 and 381 more]; 17beta-estradiol 3-benzoate; 17beta-hydroxy-5alpha-androstan-3-one [PMID 18275596, 19022364, 25969534].
ESR1 is affected by 1H-pyrazole; 2,2',4,4',5,5'-hexachlorobiphenyl; 2,2',4,4'-Tetrabromodiphenyl ether [PMID 19672399, 26988655]; 2,2',4,5'-Tetrabromodiphenyl ether; 2,2'-Bisphenol F; 2,2'-Dihydroxy-4-methoxybenzophenone; 2,2':5',2''-terthiophene; 2,2-(2-Chlorophenyl-4'-chlorophenyl)-1,1-dichloroethene [PMID 9118873, 9439733, 14579009]; 2,3,3',4,4',5-Hexachlorobiphenyl; 2,3,7,8-tetrachlorodibenzodioxine [PMID 10922479, 11399792, 12021401, 12612060, 15207704, 15837795 and 28 more]; 2,3-bis(4-hydroxyphenyl)propionitrile; 2,4,5-trichlorophenol; 2,4-Dihydroxybenzophenone [PMID 11823001, 18973785]; 2,4-dibromophenyl 2,4,6-tribromophenyl ether [PMID 19672399]; 2,6-dichloro-4-nitroaniline; 2,6-diisopropylnaphthalene; 2,6-dimethylnaphthalene; 2-(2-amino-3-methoxyphenyl)chromen-4-one [PMID 15615701, 15947004, 20206645]; 2-Aminoanthraquinone; 2-benzyl-4-chlorophenol; 2-hydroxy-17beta-estradiol [PMID 9048584]; 2-hydroxyestrone; 2-sec-butylphenol; 2-tert-Butylphenol; 2-tert-butylhydroquinone.
ESR1 is affected by 22-Hydroxycholesterol [PMID 17873880]; 25-hydroxycholesterol [PMID 17873880]; 27-Hydroxycholesterol [PMID 17872378, 17873880]; 3',5'-cyclic AMP [PMID 20360387]; 3,3',4,4',5-pentachlorobiphenyl [PMID 16489053, 21703328, 26519613, 37080397]; 3,3',4,4'-tetrachlorobiphenyl [PMID 16972788, 26519613]; 3,3',5,5'-tetrabromobisphenol A [PMID 29152682]; 3,3',5-triiodo-L-thyronine [PMID 19942988]; 3,3'-Dimethylbenzidine; 3,3'-diindolylmethane [PMID 16972788, 19223575]; 3,5-di-tert-Butyl-4-hydroxybenzaldehyde; 3,6-diaminoacridine [PMID 30818834]; 3-Methyl-4-(2,6,6-trimethyl-2-cyclohexen-1-yl)-3-buten-2-one; 3-iodoprop-2-yn-1-yl butylcarbamate; 3-isobutyl-1-methyl-7H-xanthine [PMID 28711546]; 3-methylcholanthrene [PMID 16257430, 16489053, 20348232, 23273579, 29094188]; 3-methylquinoline [PMID 30896932]; 3-phenoxybenzoic acid [PMID 24388911]; 4'-epidoxorubicin; 4'-hydroxydiclofenac [PMID 29777833]; 4,4'-dihydroxystilbene; 4,4'-sulfonyldiphenol [PMID 22507746, 23714657, 27213244, 28352085, 29389661, 29526645 and 11 more]; 4,4'-thiodiphenol; 4-(5,6,7,8-tetrahydroimidazo[1,5-a]pyridin-5-yl)benzonitrile; 4-Acetyl-6-tert-butyl-1,1-dimethylindane.